Organism: Homo sapiens
Category: Signaling

Proteins
Mitogen-activated protein kinase 1 (MAPK1, P28482)

Pathway: Saim Momin `1 (PW122249)